# Coccidioidomycosis
KEGG disease H01319
Also called: Valley fever
Category: Fungal infectious disease

Coccidioides immitis and C. posadasii are two endemic dimorphic fungal pathogens that cause coccidioidomycosis, also called valley fever, and are found in the southwestern United States and northern Mexico. Pulmonary symptoms are the most common features. Nearly all cases of coccidioidal pneumonia are self-limited. Infection is caused by inhalation of spores that aerosolizes from disruptions of the soil.

Pathogens
  Coccidioides immitis
  Coccidioides posadasii

Drugs
  Amphotericin B
  Ketoconazole

Classification
  Human diseases in ICD-11 classification > 01 Certain infectious or parasitic diseases > Mycoses > 1F25  Coccidioidomycosis
  Genome-based classification of infectious diseases > Fungal infections (mycosis) > Infections caused by ascomycetes
  Infectious diseases by law in Japan [br08406.html]
  Specified pathogens by law in Japan [br08416.html]

Cross-references
  ICD-11: 1F25
  MeSH: D003047
  MedlinePlus: 001322

References
  Kirkland TN and Fierer J. Coccidioides immitis and posadasii; A review of their biology, genomics, pathogenesis, and host immunity. Virulence 9:1426-1435 (2018) doi:10.1080/21505594.2018.1509667
  Nanayakkara DD and Blodget E. Coccidioidomycosis in solid organ transplant recipients. Curr Opin Organ Transplant 24:465-468 (2019) doi:10.1097/MOT.0000000000000668
